# Esreboxetine
KEGG drug group DG01309

[Class]
Neuropsychiatric agent
DG03085  Selective norepinephrine reuptake inhibitor (NRI)

[Members]
D09340  Esreboxetine (USAN/INN)
D09341  Esreboxetine succinate (USAN)
